CLN3-CDC28 kinase complex
Organism: Saccharomyces cerevisiae S288C
Complex Portal accession: CPX-1700
Also called: CDK1-CG13 complex

Cyclin-dependent protein kinase complex required for the control of the cell cycle at the G1/S (start) transition, controlling the trigger of post-Start processes such as spindle pole body duplication, and the initiation of DNA replication. CSK1 is required for activity of CLN-CDC28 complexes. The protein may also play a role in complex stability and substrate recognition.

Properties: CDKs have a two-lobed structure. The amino-terminal lobe contains beta-sheets, the carboxy-terminal lobe is rich in alpha-helices, and the active site is sandwiched in-between. In the cyclin-free, monomeric form the CDK catalytic cleft is closed by a region known as the T-loop, preventing enzymatic activity. Cyclin binding leads to a conformational change, enabling activation of catalytic activity.

Gene Ontology: cyclin-dependent protein serine/threonine kinase activity (GO:0004693); regulation of cell cycle G1/S phase transition (GO:1902806); cyclin-dependent protein kinase holoenzyme complex (GO:0000307)

Components:
CDC28 (Cyclin-dependent kinase 1, UniProt P00546)
CLN3 (G1/S-specific cyclin CLN3, UniProt P13365)
CKS1 (Cyclin-dependent kinases regulatory subunit, UniProt P20486)

EC: 2.7.11.22
Evidence: physical interaction evidence used in manual assertion (ECO:0000353); intact:EBI-392964